phenazine biosynthesis protein PhzC (phzC2, PA1901)

Organism: Pseudomonas aeruginosa PAO1
Location: Cytoplasmic
General function: phenazine biosynthetic process, aromatic amino acid family biosynthetic process
Specific function: 3-deoxy-7-phosphoheptulonate synthase activity

Gene Ontology:
Function: 3-deoxy-7-phosphoheptulonate synthase activity
Process: phenazine biosynthetic process; aromatic amino acid family biosynthetic process